L-2,3-Diaminopropionate (cpd02150) in ModelSEED biochemistry

formula C3H8N2O2, charge 0, mass 104.0; SMILES N[C@@H](C[NH3+])C(=O)[O-]; InChIKey PECYZEOJVXMISF-REOHCLBHSA-N

Synonyms: (2S)-2,3-diaminopropanoate; (2S)-2-amino-3-ammoniopropanoate; (2S)-2-amino-3-azaniumylpropanoate; (S)-2,3-diaminopropanoate; (S)-2,3-diaminopropionate; 3-Amino-L-Alanine; 3-Amino-L-alanine; 3-amino-L-alanine

KEGG C03401; MetaCyc L-23-DIAMINOPROPANOATE; ChEBI 57721; BiGG 23dappa

Formed in:
- H2O + NAD + N-[(2S)-2-amino-2-carboxyethyl]-L-glutamate <=> NADH + 2-Oxoglutarate + H+ + L-2,3-Diaminopropionate (rxn42356, EC 1.5.1.51)
- CoA + H+ => Oxalyl-CoA + L-2,3-Diaminopropionate (rxn48111, EC 2.3.1.58)
- PPi + (L-2,3-diaminopropanoatel)adenylate => ATP + H+ + L-2,3-Diaminopropionate (rxn58767)
Consumed in:
- H+ + Oxalyl-CoA + L-2,3-Diaminopropionate <=> CoA + N3-Oxalyl-L-2,3-diaminopropanoate (rxn02940, EC 2.3.1.58)
- H2O + H+ + L-2,3-Diaminopropionate <=> 2 NH3 + Pyruvate (rxn15019, EC 4.3.1.15)
- Carbamoylphosphate + L-2,3-Diaminopropionate <=> Phosphate + Albizziin (rxn43583)
- ATP + L-2,3-Diaminopropionate + 2-[(2-aminoethylcarbamoyl)methyl]-2-hydroxybutanedioate <=> PPi + AMP + 2-[(L-alanin-3-ylcarbamoyl)methyl]-3-(2-aminoethylcarbamoyl)-2-hydroxypropanoate (rxn45007, EC 6.3.2.ac)
- ATP + Fumarate + L-2,3-Diaminopropionate <=> PPi + AMP + N3-fumaramoyl-L-2,3-diaminopropanoate (rxn46045, EC 6.3.2.46)
- ATP + Citrate + L-2,3-Diaminopropionate <=> PPi + AMP + 2-({[(2S)-2-amino-2-carboxyethyl]carbamoyl}methyl)-2-hydroxybutanedioate (rxn47618, EC 6.3.2.ab)
- ATP + Citrate + L-2,3-Diaminopropionate <=> PPi + AMP + 2-[(L-alanin-3-ylcarbamoyl)methyl]-2-hydroxybutanedioate (rxn54616)
- ATP + L-2,3-Diaminopropionate + 2-[(2-aminoethylcarbamoyl)methyl]-2-hydroxybutanedioate <=> PPi + AMP + 2-[(L-alanin-3-ylcarbamoyl)methyl]-3-(2-aminoethylcarbamoyl)-2-hydroxypropanoate (rxn54617)
- ATP + L-2,3-Diaminopropionate + a [SulM alanyl-carrier protein domain] <=> PPi + AMP + a L-2,3-diaminopropanoyl-[SulM L-2,3-diaminopropanoate-carrier protein domain] (rxn58343)
- S-Adenosyl-L-methionine + L-2,3-Diaminopropionate <=> S-Adenosyl-homocysteine + H+ + 3-Methylamino-L-alanine (rxn58992)
- L-2,3-Diaminopropionate => 3-(5-oxoisoxazolin-2-yl)-L-alanine (rxn59446)